Organism: Homo sapiens
Source: HPA subcellular, additional location

Members (2):
RRP12, TEX55

Category: Cytosol;Plasma membrane;Vesicles